KNL1: pathway-derived functional interactions
Reactome functional interaction network. Organism: Homo sapiens.

- KNL1 is acted on by [catalysis, same complex, shared input] PLK1.
- KNL1 is acted on by [catalysis] CCNB1, CCNB2, CDK1, ESPL1.
- KNL1 is functionally linked, without direction, to [same complex, same reaction, shared input] CDC42, DIAPH2.
- KNL1 is functionally linked, without direction, to [same complex, shared input] AHCTF1, AURKB, B9D2, BIRC5, BUB1, BUB1B, BUB3, CDC20, CDCA5, CDCA8, CENPA, CENPC, CENPE, CENPF, CENPH, CENPI, CENPK, CENPL, CENPM, CENPN, CENPO, CENPP, CENPQ, CENPS, CENPT, CENPU, CKAP5, CLASP1, CLASP2, CLIP1, DSN1, DYNC1H1, DYNC1I1, DYNC1I2, DYNC1LI1, DYNC1LI2, DYNLL1, DYNLL2, EML4, ERCC6L, H4C1, HJURP, INCENP, ITGB3BP, KIF18A, KIF2A, KIF2B, KIF2C, KNTC1, MAD1L1, MAD2L1, MAPRE1, MIS12, MIS18A, MIS18BP1, NDC80, NDE1, NDEL1, NPM1, NSL1, NUDC, NUF2, NUP107, NUP133, NUP160, NUP37, NUP43, NUP85, NUP98, OIP5, PAFAH1B1, PDS5A, PDS5B, PMF1, PPP1CC, RAD21, RANBP2, RANGAP1, RBBP4, RBBP7, RCC2, RPS27, RSF1, RUVBL1, SEC13, SEH1L, SGO1, SGO2, SKA1, SKA2, SMARCA5, SMC1A, SMC3, SPC24, SPC25, SPDL1, STAG1, STAG2, TAOK1, WAPL, XPO1, ZW10, ZWILCH, ZWINT.
- KNL1 is functionally linked, without direction, to [same complex] CENPW, CENPX.